MNXR108097: steroid,reduced-adrenal-ferredoxin:oxygen oxidoreductase (11-hydroxylating)

Reaction: 2 a reduced ferredoxin [iron-sulfur] cluster (MNXM169) + 2 H(+) (MNXM1) + 17alpha-hydroxyprogesterone (MNXM730450) + O2 (MNXM735438) = 2 an oxidized ferredoxin [iron-sulfur] cluster (MNXM178) + 21-deoxycortisol (MNXM734569) + H2O (WATER)
Mass and charge balanced.
Compounds:
- a reduced ferredoxin [iron-sulfur] cluster (MNXM169; metacycM:Reduced-ferredoxins), Fe2S2*8, charge 1, SMILES [*][*][Fe+2]1([*][*])[S-2][Fe+3]([*][*])([*][*])[S-2]1
- H(+) (MNXM1; mnx:PROTON), H, charge 1, SMILES [H+]
- 17alpha-hydroxyprogesterone (MNXM730450; chebi:17252), C21H30O3, charge 0, SMILES CC(=O)[C@@]1(O)CC[C@H]2[C@@H]3CCC4=CC(=O)CC[C@]4(C)[C@H]3CC[C@@]21C
- O2 (MNXM735438; chebi:15379), O2, charge 0, SMILES O=O
- an oxidized ferredoxin [iron-sulfur] cluster (MNXM178; metacycM:Oxidized-ferredoxins), Fe2S2*8, charge 2, SMILES [*][*][Fe+3]1([*][*])[S-2][Fe+3]([*][*])([*][*])[S-2]1
- 21-deoxycortisol (MNXM734569; chebi:28697), C21H30O4, charge 0, SMILES CC(=O)[C@@]1(O)CC[C@H]2[C@@H]3CCC4=CC(=O)CC[C@]4(C)[C@H]3[C@@H](O)C[C@@]21C
- H2O (WATER; mnx:WATER), H2O, charge 0, SMILES [H]O[H]
EC numbers: 1.14.15.4 (steroid 11beta-monooxygenase)

The same reaction in each source database:
- KEGG R03329 (steroid,reduced-adrenal-ferredoxin:oxygen oxidoreductase (11-hydroxylating)): 17alpha-Hydroxyprogesterone + 2 Reduced ferredoxin + Oxygen + 2 H+ <=> 21-Deoxycortisol + 2 Oxidized ferredoxin + H2O
